Pathway figure: Summary by schematic illustration
Paper: Zac1 is a histone acetylation-regulated NF-κB suppressor that mediates histone deacetylase inhibitor-induced apoptosis. G Shu, et al. Cell Death Differ. 2011 Dec;18(12):1825-1835. PMC3214906, F8
Automatic matches of the figure's words to Homo sapiens gene names (unchecked): HDAC10, SIRT3, HDAC11, HDAC8, SIRT7, SIRT6, SIRT2, HDAC9, HDAC3, SIRT4, HDAC1, HDAC2, SIRT5, HDAC7, HDAC5, HDAC6, NFKB1, SIRT1, HDAC4

Caption: Summary by schematic illustration. The histone of the Zac1 promoter in untreated EC cells was hypo-acetylated, which repressed Zac1 gene transcription. HDAC inhibitors induced histone acetylation and increased Zac1 expression. Zac1 protein bound to the NF-κB p65 subunit and inhibited its phosphorylation at Ser468 and Ser536, leading to suppression of NF-κB activity and induction of cell apoptosis. The reverse process, as indicated by a dashed arrow, shows a potential pathway that maintains NF-κB activity and is important for cancer cell survival. High levels of HDAC or HDAC activity maintained the Zac1 promoter in a hypo-acetylated state and thus suppressed Zac1 expression, which accounted for the relatively high phosphorylation levels at Ser468 and Ser536 residues of p65 protein and the relatively high NF-κB activity
